Pathway: coenzyme A biosynthesis
Organism: Helicobacter hepaticus (strain ATCC 51449 / 3B1)

Class: Cofactor biosynthesis

Sub-pathway: CoA from (R)-pantothenate
Step 1 of 5: Type III pantothenate kinase, gene coaX (HH_0150), UniProt Q7VJU3, EC 2.7.1.33
  (R)-pantothenate + ATP = (R)-4'-phosphopantothenate + ADP + H(+) [RHEA:16373]
  Cofactors: NH4(+), K(+)
  Location: Cytoplasm
  Function: Catalyzes the phosphorylation of pantothenate (Pan), the first step in CoA biosynthesis.
  Evidence for the pathway: by sequence model
Step 4 of 5: Phosphopantetheine adenylyltransferase, gene coaD (HH_1361), UniProt Q7VGG0, EC 2.7.7.3
  (R)-4'-phosphopantetheine + ATP + H(+) = 3'-dephospho-CoA + diphosphate [RHEA:19801]
  Cofactors: Mg(2+)
  Location: Cytoplasm
  Evidence for the pathway: by sequence model
Step 5 of 5: Dephospho-CoA kinase, gene coaE (HH_1700), UniProt Q7VFH6, EC 2.7.1.24
  3'-dephospho-CoA + ATP = ADP + CoA + H(+) [RHEA:18245]
  Location: Cytoplasm
  Function: Catalyzes the phosphorylation of the 3'-hydroxyl group of dephosphocoenzyme A to form coenzyme A.
  Evidence for the pathway: by sequence model
